Organism: Schizosaccharomyces pombe (strain 972 / ATCC 24843) (Fission yeast)

Sub-pathway: glycerone phosphate from glycerol (oxidative route)
Step 1 of 2: Glycerol dehydrogenase 1, gene gld1, UniProt O13702, EC 1.1.1.6
  glycerol + NAD(+) = dihydroxyacetone + NADH + H(+) [RHEA:13769] PMID:20396879
  Cofactors: Zn(2+)
  Location: Mitochondrion
Step 2 of 2: Dihydroxyacetone kinase 1, gene dak1, UniProt O13902, EC 2.7.1.28, 2.7.1.29
  dihydroxyacetone + ATP = dihydroxyacetone phosphate + ADP + H(+) [RHEA:15773] PMID:10091325
  D-glyceraldehyde + ATP = D-glyceraldehyde 3-phosphate + ADP + H(+) [RHEA:13941]
  Function: Catalyzes both the phosphorylation of dihydroxyacetone and of glyceraldehyde.
  Evidence for the pathway: curator inference (PMID:10091325)
Step 2 of 2: Dihydroxyacetone kinase 2, gene dak2, UniProt O74215, EC 2.7.1.28, 2.7.1.29
  dihydroxyacetone + ATP = dihydroxyacetone phosphate + ADP + H(+) [RHEA:15773]
  D-glyceraldehyde + ATP = D-glyceraldehyde 3-phosphate + ADP + H(+) [RHEA:13941]

Pathway: glycerol fermentation (polyol metabolism) in Schizosaccharomyces pombe (strain 972 / ATCC 24843) (Fission yeast).
